Automatic matches of the figure's words to Homo sapiens gene names (unchecked): AR, SRD5A2, PTEN, CDK2, PLAU, PLAT, TF, BAD, PDK1, MDM2, GRB2

Caption: Potential targets and mechanisms of action of SR-CR in Prostate cancer signaling pathway
Paper: Exploring the mechanism of action of Sparganii Rhizoma-Curcumae Rhizoma for in treating castration-resistant prostate cancer: a network-based pharmacology and experimental validation study. Litong Wu, et al. Sci Rep. 2024;14(NA). PMC10850140, F7
Pathway figure: Exploring the mechanism of action of Sparganii Rhizoma-Curcumae Rhizoma for in treating castration-resistant prostate cancer: a network-based pharmacology and experimental validation study
